Reaction: Paspalic acid <=> Lysergic acid
KEGG reaction R12829

Equation:
Paspalic acid <=> Lysergic acid

Compounds:
  Lysergic acid (C07541, C16H16N2O2)
  Paspalic acid (C22432, C16H16N2O2)

Pathways:
  Indole alkaloid biosynthesis (map00901)
  Biosynthesis of secondary metabolites (map01110)

Comment:
  isomerase or spontaneous
